Organism: Mus musculus

Receptors in cell-cell communication lists:
Ar (Androgen receptor): listed by MEBOCOST; metabolite nuclear receptor; PMID 16524719, 28457967, 12647261, 20534728, 24861263, 23856005, 18645714, 23258647

Ligand: Androstenedione